Sodium Chloride
Rana temporaria, Comparative Toxicogenomics Database, MeSH D012965

Effects on cell and tissue processes:
- chelerythrine inhibits the reaction [Sodium Chloride deficiency promotes the reaction [Chlorides results in increased potassium ion export across plasma membrane]], in Erythrocytes, Cells, Cultured (PMID 19936761)
- Genistein inhibits the reaction [Sodium Chloride deficiency promotes the reaction [Chlorides results in increased potassium ion export across plasma membrane]], in Erythrocytes, Cells, Cultured (PMID 19936761)
- Okadaic Acid inhibits the reaction [Sodium Chloride deficiency promotes the reaction [Chlorides results in increased potassium ion export across plasma membrane]], in Erythrocytes, Cells, Cultured (PMID 19936761)
- Sodium Chloride deficiency promotes the reaction [Chlorides results in increased potassium ion export across plasma membrane], in Erythrocytes, Cells, Cultured (PMID 19936761)
- chelerythrine inhibits the reaction [[Sodium Chloride deficiency co-treated with Ouabain] promotes the reaction [Chlorides results in increased potassium ion import across plasma membrane]], in Erythrocytes, Cells, Cultured (PMID 19936761)
- Genistein inhibits the reaction [[Sodium Chloride deficiency co-treated with Ouabain] promotes the reaction [Chlorides results in increased potassium ion import across plasma membrane]], in Erythrocytes, Cells, Cultured (PMID 19936761)
- Okadaic Acid inhibits the reaction [[Sodium Chloride deficiency co-treated with Ouabain] promotes the reaction [Chlorides results in increased potassium ion import across plasma membrane]], in Erythrocytes, Cells, Cultured (PMID 19936761)
- [Sodium Chloride deficiency co-treated with Ouabain] promotes the reaction [Chlorides results in increased potassium ion import across plasma membrane], in Erythrocytes, Cells, Cultured (PMID 19936761)
- Sodium Fluoride inhibits the reaction [[Sodium Chloride deficiency co-treated with Ouabain] promotes the reaction [Chlorides results in increased potassium ion import across plasma membrane]], in Erythrocytes, Cells, Cultured (PMID 19936761)
